PRKCZ
Organism: Homo sapiens
Identifier: Q05513
Protein name: Protein kinase C zeta type

Regulation collected from pathway and interaction resources:
- PDPK1 (3-phosphoinositide-dependent protein kinase 1) activates PRKCZ [Cui2007, ELM, HINT, HPRD, HPRD-phos, InnateDB, LMPID, Lit-BM-17, NCI-PID, PhosphoPoint, PhosphoSite, Reactome, SIGNOR, SPIKE, Wang, dbPTM, iPTMnet, phosphoELM; PMID 10764742, 10357815, 11781095, 9748166, 11222751, 14500673, 18691976, 10075713, 12887331, 16051884, 17335005, 11141077, 14604996, 16189514, 20332120, 9768361]
- PRKCZ (Protein kinase C zeta type) activates PRKCZ [HINT, HPRD, HPRD-phos, InnateDB, NetPath, PhosphoSite, SIGNOR, iPTMnet, phosphoELM; PMID 11078718, 15665819, 17639074, 19920073, 21624955, 21911421, 7588787, 8375396, 18669648, 9748166, 10747026, 15526032, 8765021, 11141077]
- PARD6A (Partitioning defective 6 homolog alpha) activates PRKCZ [ACSN, DOMINO, HINT, HPRD, InnateDB, IntAct, Lit-BM-17, SPIKE, Wang; PMID 10873802, 10934475, 10954424, 17350623, 11260256, 12813044, 14676191, 15254234, 17057644, 25852190, 33961781, 17335965, 16189514]
- PARD6B (Partitioning defective 6 homolog beta) activates PRKCZ [ACSN, HINT, HPRD, HuRI, InnateDB, IntAct, Lit-BM-17, SPIKE, Wang; PMID 10873802, 10934475, 10954424, 11260256, 12887891, 14676191, 25852190, 32707033, 33961781, 27107012, 32296183, 26186194, 17145710]
- PARD6G (Partitioning defective 6 homolog gamma) activates PRKCZ [ACSN, HINT, HPRD, IntAct, Lit-BM-17, SPIKE, Wang; PMID 10873802, 10934475, 10954424, 11260256, 14676191, 17057644, 25852190, 32707033, 33961781]
- AKT1 (RAC-alpha serine/threonine-protein kinase) acts on PRKCZ [BioGRID, HINT, HPRD, InnateDB, PhosphoPoint, SPIKE; PMID 10085094, 18353613, 18650932, 11723139, 14560023, 11585925, 16189514]
- PDK1 ([Pyruvate dehydrogenase (acetyl-transferring)] kinase isozyme 1, mitochondrial) activates PRKCZ [HPRD, Kinexus, PhosphoSite, RLIMS-P, Wang, phosphoELM; PMID 10075713, 11222751, 18691976, 9748166, 9768361]
- AKT3 (RAC-gamma serine/threonine-protein kinase) acts on PRKCZ [HPRD, InnateDB, Lit-BM-17, PhosphoPoint, SPIKE; PMID 12162751, 9305920, 9512493, 25241761]
- CDC42 (Cell division control protein 42 homolog) activates PRKCZ [HPRD, InnateDB, TCRcuration, Wang; PMID 10733591, 10873802, 17353362, 23109003]
- PRKCA (Protein kinase C alpha type) acts on PRKCZ [HPRD, NetworKIN, PhosphoPoint, Reactome; PMID 10339425, 12162751, 8856079, 17570479]
- YWHAB (14-3-3 protein beta/alpha) activates PRKCZ [HINT, HPRD, Lit-BM-17, SPIKE, SignaLink3; PMID 10620507, 21900206, 16189514, 23331499]
- YWHAZ (14-3-3 protein zeta/delta) activates PRKCZ [HINT, SignaLink3; PMID 10620507, 12893243, 23331499]
- PIK3CG (Phosphatidylinositol 4,5-bisphosphate 3-kinase catalytic subunit gamma isoform) activates PRKCZ [InnateDB, NetPath, Wang; PMID 16527821, 8765021]
- PRKCD (Protein kinase C delta type) acts on PRKCZ [HPRD, PhosphoPoint, Reactome; PMID 11381116, 12162751]
- SRC (Proto-oncogene tyrosine-protein kinase Src) activates PRKCZ [HPRD, SPIKE, Wang; PMID 10527887, 16189514]
- GRB14 (Growth factor receptor-bound protein 14) activates PRKCZ [HPRD, Wang; PMID 12242277]
- JAK1 (Tyrosine-protein kinase JAK1) activates PRKCZ [HPRD, NetPath, SPIKE, Wang; PMID 15526032]
- LRRC4 (Leucine-rich repeat-containing protein 4) acts on PRKCZ [Cellinker; PMID 25948265]
- PIK3CA (Phosphatidylinositol 4,5-bisphosphate 3-kinase catalytic subunit alpha isoform) activates PRKCZ [NetPath, Wang; PMID 8765021]
- PIK3CB (Phosphatidylinositol 4,5-bisphosphate 3-kinase catalytic subunit beta isoform) activates PRKCZ [NetPath, Wang; PMID 8765021]
- PIK3CD (Phosphatidylinositol 4,5-bisphosphate 3-kinase catalytic subunit delta isoform) activates PRKCZ [NetPath, Wang; PMID 8765021]
- PIK3R1 (Phosphatidylinositol 3-kinase regulatory subunit alpha) activates PRKCZ [InnateDB, Wang; PMID 17408603]
- PPP2CA (Serine/threonine-protein phosphatase 2A catalytic subunit alpha isoform) inhibits PRKCZ [BioGRID, Wang; PMID 29491746]
- Signalling regulators without a cited paper, each activates PRKCZ: CXCL12, FLT4, GAB2, GRB2, IL2, IL2RA, IL2RB, IL2RG, INS, INSR, JAK3, LCK, PIK3R2, PIK3R3, PIK3R5, PRKAB1, PTPN11, ROCK1, ROCK2, SHC1, SHC2, SHC3, SOS1, VEGFC, VEGFD [Wang]
- Signalling regulators without a cited paper, each inhibits PRKCZ: PKN2, PPP2CB, PPP2R1A, PPP2R1B, PPP2R2A, PPP2R2B, PPP2R2C, PPP2R2D, SNCA, TLR4 [Wang]
- CTCF (Transcriptional repressor CTCF) regulates transcription of PRKCZ [PAZAR, ReMap, DoRothEA confidence B; PMID 20219941, 21795385]
- NR1I2 (Nuclear receptor subfamily 1 group I member 2) induces transcription of PRKCZ [HTRI, HTRIdb, DoRothEA confidence D; PMID 19129222]
- PPARG (Peroxisome proliferator-activated receptor gamma) represses transcription of PRKCZ [ExTRI, NTNU.Curated; PMID 21780947]
- SMARCA4 (SWI/SNF-related matrix-associated actin-dependent regulator of chromatin subfamily A member 4) regulates transcription of PRKCZ [PAZAR; PMID 19505939]
- 444899 acts on PRKCZ [Guide2Pharma; PMID 7744003]
- Small molecules without a cited paper, each acts on PRKCZ: 9829523 [CancerDrugsDB]
- Phosphorylation at Thr227 by PDPK1 [HPRD, KEA; PMID 10357815, 11222751, 14500673, 18691976, 9748166]
- Phosphorylation at Thr377 by PRKCZ [HPRD, KEA; PMID 18669648, 9748166]
- Phosphorylation at Thr410 by PDPK1 [HPRD, KEA, NCI-PID, PhosphoSite, Reactome, SIGNOR, dbPTM, phosphoELM; PMID 10357815, 11222751, 14500673, 18691976, 9748166, 11141077, 14604996, 20332120, 9768361, 10075713]; PDK1 [HPRD, KEA, PhosphoSite, RLIMS-P, phosphoELM; PMID 10075713, 11222751, 18691976, 9748166, 9768361]
- Phosphorylation at Thr560 by PRKCZ [BEL-Large-Corpus, HPRD, KEA, PhosphoSite, RLIMS-P, Reactome, SIGNOR, phosphoELM; PMID 18669648, 9748166, 11141077, 15665819, 7744003]
- Binding partners, no direction known: F11R [InnateDB, Lit-BM-17, SPIKE; PMID 17057644, 25241761]; HSP90AA1 [Lit-BM-17, SPIKE; PMID 20936779, 22939624]; PRKCI [HINT, IntAct, SPIKE; PMID 11260256, 24375676, 25852190, 32707033, 33961781, 17145710]; PRKCQ [InnateDB, Lit-BM-17, SPIKE; PMID 17588663]; RIPK1 [InnateDB, Wang; PMID 10356400]; VHL [BioGRID, DOMINO, SPIKE; PMID 17101696, 17350623]

Intercellular roles and location: adhesion, cell adhesion, intracellular, plasma membrane, receptor, tight junction
NetPath pathways: Advanced glycation end-products (AGE/RAGE); Epidermal growth factor receptor (EGFR); Ghrelin; Interleukin-1 (IL-1); Interleukin-2 (IL-2); Interleukin-4 (IL-4); Leptin; Notch; Oncostatin-M (OSM); Thyroid-stimulating hormone (TSH); Tumor necrosis factor (TNF) alpha
SignaLink pathways: Receptor tyrosine kinase; T-cell receptor